AtmM1, SAM-dependent N-methyltransferase (MITE MITE0000542; uniprot Q0H2W8, genpept ABC02796.1)

Organism: Actinomadura melliaura
Cluster: AT2433-A1 (MIBiG BGC0000809)
Cofactors: SAM
SAM-dependent N-methyltransferase of AT2433 biosynthesis. Methylates the imide nitrogen of arcyriaflavin A and its N-glucosides.

Reaction 1: methylation. N-methylation of the imide nitrogen of an indolocarbazole (arcyriaflavin A or its N-glucoside)
  O=C1NC(=O)c2c1c1c3ccccc3[nH]c1c1c2c2ccccc2n1C1OC(CO)C(O)C(O)C1O => CN1C(=O)c2c(c3c4ccccc4n(C4OC(CO)C(O)C(O)C4O)c3c3[nH]c4ccccc4c23)C1=O (N-methylation of the 4'-demethyl N-glucoside (96% yield))
  COC1C(CO)OC(n2c3ccccc3c3c4c(c5c6ccccc6[nH]c5c32)C(=O)NC4=O)C(O)C1O => COC1C(CO)OC(n2c3ccccc3c3c4c(c5c6ccccc6[nH]c5c32)C(=O)N(C)C4=O)C(O)C1O (N-methylation of the 4'-O-methyl N-glucoside (86% yield))
  COC1C(CO)OC(n2c3c(Cl)cccc3c3c4c(c5c6cccc(Cl)c6[nH]c5c32)C(=O)NC4=O)C(O)C1O => COC1C(CO)OC(n2c3c(Cl)cccc3c3c4c(c5c6cccc(Cl)c6[nH]c5c32)C(=O)N(C)C4=O)C(O)C1O (N-methylation of rebeccamycin to its N-methyl derivative (38% yield))
  O=C1NC(=O)c2c1c1c3ccccc3[nH]c1c1[nH]c3ccccc3c21 => CN1C(=O)c2c(c3c4ccccc4[nH]c3c3[nH]c4ccccc4c23)C1=O (N-methylation of arcyriaflavin A, the aglycon without sugar (12% yield))
  reaction SMARTS: [#7H:1]1-[#6:2](=[#8:3])-[c:4](:[c:5]-[#6:6]1=[#8:7]):[c:8]:[c:9]:[n:10]>>[#6]-[#7:1]1-[#6:2](=[#8:3])-[c:4](:[c:5]-[#6:6]1=[#8:7]):[c:8]:[c:9]:[n:10]
  evidence: In vitro assay; doi:10.1016/j.chembiol.2006.05.009

References: doi:10.1016/j.chembiol.2006.05.009